One subsystem of Haecon_GEMv05, a genome-scale metabolic model of Haemonchus contortus: 13 reactions and 8 genes.

reaction | equation | compartment | EC | gene rule | PMID
MAR03522 | 4(R),8-dimethyl-nonanoyl-CoA + FAD => 4(R),8-dimethyl-trans-2-nonenoyl-CoA + FADH2 | mitochondria | 1.3.8.7, 1.3.8.8 | V3C99_001197 | 10407780, 9819701, 9469587
MAR03523 | 4(R),8-dimethyl-trans-2-nonenoyl-CoA + H2O => 3(S)-hydroxy-4(R),8-dimethyl-nonanoyl-CoA | mitochondria | 4.2.1.17 | V3C99_004001 or V3C99_005832 | 10407780, 9819701, 9469587
MAR03524 | 3(S)-hydroxy-4(R),8-dimethyl-nonanoyl-CoA + NAD+ => 3-oxo-4(R),8-dimethyl-nonanoyl-CoA + H+ + NADH | mitochondria | 1.1.1.35, 1.1.1.211 | V3C99_005832 and V3C99_009075 and V3C99_018939 | 10407780, 9819701, 9469587
MAR03525 | 3-oxo-4(R),8-dimethyl-nonanoyl-CoA + CoA => 2(R),6-dimethyl-heptanoyl-CoA + acetyl-CoA | mitochondria | 2.3.1.16, 1.1.1.211 | V3C99_000507 and V3C99_002456 and V3C99_005832 | 10407780, 9819701, 9469587
MAR03526 | 2(R),6-dimethyl-heptanoyl-CoA => 2(S),6-dimethyl-heptanoyl-CoA | mitochondria | 5.1.99.4 | V3C99_007607 | 10407780, 9819701, 9469587
MAR03527 | 2(S),6-dimethyl-heptanoyl-CoA + FAD => 2,6-dimethyl-trans-2-heptenoyl-CoA + FADH2 | mitochondria | 1.3.8.7, 1.3.8.8 | V3C99_001197 | 10407780, 9819701, 9469587
MAR03528 | 2,6-dimethyl-trans-2-heptenoyl-CoA + H2O => 3(S)-hydroxy-2(S),6-dimethyl-heptanoyl-CoA | mitochondria | 4.2.1.17 | V3C99_004001 or V3C99_005832 | 9469587, 10407780, 9819701
MAR03529 | 3(S)-hydroxy-2(S),6-dimethyl-heptanoyl-CoA + NAD+ => 3-oxo-(2S)-methylisocapryloyl-CoA + H+ + NADH | mitochondria | 1.1.1.35, 1.1.1.211 | V3C99_005832 and V3C99_009075 and V3C99_018939 | 10407780, 9819701, 9469587
MAR03530 | 3-oxo-(2S)-methylisocapryloyl-CoA + CoA => 4-methyl-pentanoyl-CoA + propanoyl-CoA | mitochondria | 2.3.1.16, 1.1.1.211 | V3C99_000507 and V3C99_002456 and V3C99_005832 | 10407780, 9819701, 9469587
MAR03531 | 4-methyl-pentanoyl-CoA + FAD => 4-methyl-trans-2-pentenoyl-CoA + FADH2 | mitochondria | 1.3.8.7, 1.3.8.8 | V3C99_001197 | 9469587, 9819701, 10407780
MAR03532 | 4-methyl-trans-2-pentenoyl-CoA + H2O => 3(S)-hydroxy-4-methyl-pentanoyl-CoA | mitochondria | 4.2.1.17 | V3C99_004001 | 10407780, 9819701, 9469587
MAR03533 | 3(S)-hydroxy-4-methyl-pentanoyl-CoA + NAD+ => 3-oxo-4-methyl-pentanoyl-CoA + H+ + NADH | mitochondria | 1.1.1.35, 1.1.1.211 | V3C99_005832 and V3C99_009075 and V3C99_018939 | 10407780, 9819701, 9469587
MAR03534 | 3-oxo-4-methyl-pentanoyl-CoA + CoA => acetyl-CoA + isobutyryl-CoA | mitochondria | 2.3.1.16, 1.1.1.211 | V3C99_000507 and V3C99_002456 and V3C99_005832 | 10407780, 9819701, 9469587

Subsystem: Beta oxidation of branched-chain fatty acids (mitochondrial)